Automatic matches of the figure's words to Homo sapiens gene names (unchecked): ATM, POLL, POLI, SGF29, AR, DNMT1, EZH2, UHRF1, EED, SUZ12, PHF1, PHF19

Caption: (A) JMJD2A Tudor domain (in red) binds to H4K20me2 in undamaged cells and prevents the damage-associated formation of 53BP1 loci. Upon DNA damage, E3 ubiquitin ligases RNF8 and RNF168 promote JMJD2A ubiquitination and degradation at sites of DNA damage, which allow 53BP1 to bind to H4K20me2 and form loci at the damaged sites.(B) During cellular response to DNA damage, recognition of H4K20me2 by the 53BP1 Tudor (in red) helps to efficiently recruit 53BP1 to sites of double-strand DNA breaks (DSB) where 53BP1 promotes the non-homologous end joining (NHEJ) repair pathway. TIP60-mediated H4K16 acetylation inhibits 53BP1 interaction to H4K20me2, blocks 53BP1 recruitment, and promotes BRCA1-mediated homologous repair (HR) pathway.(C) ‘Reading’ H3K4me3 and the N-terminus of H3 (exampled by A1R2) by the SGF29 Tudor (in red) is critical for recruitment of GCN5 and other SAGA complex components to target gene promoters where GCN5-SAGA promotes histone acetylation and gene transcription.(D) The nucleolar protein Spindlin1 utilizes a Tudor domain (in red) to recognize H3K4me3 and the surrounding H3 residues (exemplified by H3R2 and H3R8), which facilitates its recruitment to active rDNA genes and its promotion of rRNA expression.(E) A multivalent engagement of the unmodified N-terminus of histone H3 (shown as A1R2T3K4), H3K9me3, and the hemi-methylated DNA by the linked UHRF1 PHD finger (in green), Tudor (in red) and SRA (in pink) motifs, respectively, helps to recruit UHRF1 and associated DNMT1 to heterochromatin. DNMT1 subsequently methylates the newly synthesized DNA and maintains a normal cellular level of DNA methylation.(F) Binding to H3K36me3 by the PHF1 or PHF19 Tudor (in red) provides a novel mechanism for recruiting PRC2 to a subset of actively transcribed genes, which results in optimal H3K27me3 and repression of gene transcription.Ac, acetylation; Me, methylation; Ph, phosphorylation; rDNA, ribosomal DNA; All Tudor-containing proteins are colored in light green.
Paper: Tudor: a versatile family of histone methylation ‘readers’. Rui Lu, et al. Trends Biochem Sci. ;38(11):10.1016/j.tibs.2013.08.002. PMC3830939, Figure 2
Pathway figure: Tudor: a versatile family of histone methylation ‘readers’
